Tagap (MGI:MGI:3615484)
Organism: Mus musculus
Type: Gene Ontology causal activity model

Annotated activities:
- Tagap acts causally upstream of or within defense response to virus [mutant phenotype: PMID 25268627]